MBNL1 (Homo sapiens): relations recorded in Comparative Toxicogenomics Database
This database curates links between chemicals and genes. Its gene-to-gene pairs are inferred by rule, often only because both genes are linked to the same chemical, so the cited papers may not show a direct effect.

MBNL1 has its expression controlled by NOG [PMID 27188386].
MBNL1 has its state changed by AQP7 [PMID 11972053, 32406909]; AQP9 [PMID 11972053, 19341753, 32406909]; AS3MT [PMID 28537708, 32406909]; CTSL [PMID 23968587, 32406909]; GSTO1 [PMID 16930657, 32406909]; OGA; PNP [PMID 12928150, 19248796, 32406909]; SLCO1B1 [PMID 16479312, 32406909].
MBNL1 is affected by 17beta-estradiol [PMID 19167446, 21795739]; 3-methylcholanthrene [PMID 20348232]; 5-fluorouracil [PMID 16709241]; Bisphenol B [PMID 34186270]; Copper [PMID 20971185]; Selenium [PMID 19244175]; Vitamin E [PMID 19244175]; acrolein [PMID 32699268, 32845096]; aflatoxin B1 [PMID 27153756]; all-trans-retinoic acid [PMID 21934132]; alpha-pinene [PMID 32699268]; aristolochic acid A [PMID 33212167]; arsenite(3-) [PMID 32406909]; atrazine [PMID 22378314]; benzo[a]pyrene [PMID 27901495]; benzo[a]pyrene diol epoxide I [PMID 19150397, 20018196]; benzo[e]pyrene [PMID 30157460]; bisphenol A [PMID 31601247, 34186270]; bisphenol F [PMID 34186270]; bortezomib [PMID 20977926]; carbamazepine [PMID 25979313]; carcinogenic agent [PMID 22269147]; cobalt dichloride [PMID 19320972]; copper(II) sulfate [PMID 19549813]; cyclosporin A [PMID 20106945, 25562108].
MBNL1 is affected by dorsomorphin [PMID 27188386]; enzyme inhibitor [PMID 23301498]; fulvestrant [PMID 31601247]; geldanamycin [PMID 26705709]; indometacin [PMID 16984733]; irinotecan [PMID 18927307]; kojic acid [PMID 16595896]; leflunomide [PMID 28988120]; levonorgestrel [PMID 19074003]; methapyrilene [PMID 30157460]; methylmercury chloride [PMID 23179753]; ozone [PMID 32699268, 32845096]; paracetamol [PMID 21420995, 26690555, 33387578]; perfluorooctane-1-sulfonic acid [PMID 27153767]; phenylmercury acetate [PMID 26272509, 27188386]; picoxystrobin [PMID 33512557]; ribonucleotide; testosterone undecanoate [PMID 19074003]; trichostatin A [PMID 24935251, 26272509, 27188386]; tris(2-butoxyethyl) phosphate [PMID 29024780]; urethane [PMID 28818685]; valproic acid [PMID 23179753, 24383497, 26272509, 26705709, 27188386]; volatile organic compound [PMID 32699268].
MBNL1 is in a complex with AHR; G3BP1.